Relations of Homo sapiens 1-monoglyceride in HumanCyc, through Pathway Commons
Pathway Commons derived these pairs by rule from the database's reactions. Any PMIDs belong to those reactions, and may not test the pair.

1-monoglyceride is produced from 2-monoglyceride.
1-monoglyceride is used to produce 1-acyl-sn-glycerol 3-phosphate.